Extracellular cysteine protease (gene ECPA, UniProt Q5HKF6, HMDBP13392); also called Staphopain

Organism: Staphylococcus epidermidis RP62A
EC: 3.4.22.-
Specific function: Cysteine protease able to cleave elastin, insulin, myoglobin, fibronectin, fibrinogen, HMW-kininogen, alpha-1-protease inhibitor and alpha-1-antitrypsin. Along with other extracellular proteases may contribute to the colonization and infection of human tissues (By similarity).
Domains: Peptidase_C47 (PF05543), Staphopain_pro (PF14731)

Associated metabolites
Elastin

Gene Ontology
Biological process: pathogenesis
Cellular component: cell wall; extracellular region
Molecular function: cysteine-type peptidase activity

References
PMID 15774886